TFF1
Type: protein
Organism: Homo sapiens
Identifier: P04155
Protein name: Trefoil factor 1

Curated causal relations that act on it:
- ESR1 (Estrogen receptor) increases the expression of TFF1 by transcriptional regulation (indirect).
  Evidence (PMID 11517191; Homo sapiens, breast cancer cell line): ER beta and ER alpha induced the expression of several endogenous genes such as pS2, TGF alpha, or the cyclin kinase inhibitor p21 but, in contrast to ER alpha, ER beta was unable to regulate c-myc proto-oncogene expression
- ESR2 (Estrogen receptor beta) increases the expression of TFF1 by transcriptional regulation (indirect).
  Evidence (PMID 11517191; Homo sapiens, breast cancer cell line): ER beta and ER alpha induced the expression of several endogenous genes such as pS2, TGF alpha, or the cyclin kinase inhibitor p21 but, in contrast to ER alpha, ER beta was unable to regulate c-myc proto-oncogene expression
- NFATC3 (Nuclear factor of activated T-cells, cytoplasmic 3) increases the expression of TFF1 by transcriptional regulation (indirect).
  Evidence (PMID 16219765; Homo sapiens): Overexpression of NFAT3 enhanced both ERalpha and ERbeta transcriptional activities in a ligand-independent manner and up-regulated downstream estrogen-responsive genes including pS2 and cathepsin D. Reduction of endogenous NFAT3 with NFAT3 small interfering RNA or overexpression of NFAT3 deletion mutants that lack the ER-binding sites reduced the NFAT3 coactivation of ERalpha and ERbeta.
- AIP (AH receptor-interacting protein) represses the expression of TFF1 by transcriptional regulation.
  Evidence (PMID 21984905; Homo sapiens, MCF-7 cell): In this study, we show that XAP2 is recruited to the promoter of ERα regulated genes like the breast cancer marker gene pS2 or GREB1 and negatively regulate the expression of these genes in MCF-7 cells.
  Evidence (PMID 21984905; Homo sapiens): We show that XAP2 is recruited to the promoter of ERα regulated genes like the breast cancer marker gene pS2 or GREB1 and negatively regulate the expression of these genes in MCF-7 cells.
- BRCA1 (Breast cancer type 1 susceptibility protein) represses the expression of TFF1 by transcriptional regulation (indirect).
  Evidence (PMID 11244506; Homo sapiens, breast cancer cell line, prostate cancer cell line): In addition, BRCA1 blocked the expression of two endogenous estrogen-regulated gene products in human breast cancer cells: pS2 and cathepsin D.
- MECP2 (Methyl-CpG-binding protein 2) represses the expression of TFF1 by transcriptional regulation (indirect).
  Evidence (PMID 15870696; Homo sapiens, MCF-7 cell): Valproate (VPA) induces silencing of the ERalpha, cyclin D1 and pS2 promoters. Chromatin immunoprecipitation (ChIP) analysis demonstrates that VPA induces recruitment of the 5-MeCpG binding protein MeCP2 to the ERalpha A promoter and also to the pS2 and cyclin D1 promoters